Reaction: S-adenosyl-L-homocysteine (MNXM1102167) + (E)-feruloyl-CoA (MNXM1369395) + H(+) (MNXM1) = S-adenosyl-L-methionine (MNXM1363767) + (E)-caffeoyl-CoA (MNXM1369521)
Mass and charge balanced.
Compounds:
- S-adenosyl-L-homocysteine (MNXM1102167; chebi:57856), C14H20N6O5S, charge 0, SMILES NC1=NC=NC2=C1N=CN2[C@@H]1O[C@H](CSCC[C@H]([NH3+])C(=O)[O-])[C@@H](O)[C@H]1O
- (E)-feruloyl-CoA (MNXM1369395; chebi:87305), C31H40N7O19P3S, charge -4, SMILES COC1=CC(/C=C/C(=O)SCCNC(=O)CCNC(=O)[C@H](O)C(C)(C)COP(=O)([O-])OP(=O)([O-])OC[C@H]2O[C@@H](N3C=NC4=C3N=CN=C4N)[C@H](O)[C@@H]2OP(=O)([O-])[O-])=CC=C1O
- H(+) (MNXM1; mnx:PROTON), H, charge 1, SMILES [H+]
- S-adenosyl-L-methionine (MNXM1363767; chebi:59789), C15H23N6O5S, charge 1, SMILES C[S+](CC[C@H]([NH3+])C(=O)[O-])C[C@H]1O[C@@H](N2C=NC3=C2N=CN=C3N)[C@H](O)[C@@H]1O
- (E)-caffeoyl-CoA (MNXM1369521; chebi:87136), C30H38N7O19P3S, charge -4, SMILES CC(C)(COP(=O)([O-])OP(=O)([O-])OC[C@H]1O[C@@H](N2C=NC3=C2N=CN=C3N)[C@H](O)[C@@H]1OP(=O)([O-])[O-])[C@@H](O)C(=O)NCCC(=O)NCCSC(=O)/C=C/C1=CC=C(O)C(O)=C1

The same reaction in each source database:
- KEGG: S-Adenosyl-L-methionine + Caffeoyl-CoA <=> S-Adenosyl-L-homocysteine + Feruloyl-CoA
- MetaCyc: S-adenosyl-L-methionine + (E)-caffeoyl-CoA => H+ + feruloyl-CoA + S-adenosyl-L-homocysteine
- Rhea: (E)-caffeoyl-CoA + S-adenosyl-L-methionine = (E)-feruloyl-CoA + S-adenosyl-L-homocysteine + H(+)
- ModelSEED: S-Adenosyl-L-methionine + Caffeoyl-CoA = S-Adenosyl-homocysteine + H+ + Feruloyl-CoA

Names: S-adenosyl-L-methionine:caffeoyl-CoA 3-O-methyltransferase; S-Adenosyl-L-methionine:caffeoyl-CoA 3-O-methyltransferase; Caffeoyl-CoA O-methyltransferase; R01942; caffeoyl coenzyme A methyltransferase; caffeoyl-CoA 3-O-methyltransferase; caffeoyl-CoA O-methyltransferase; trans-caffeoyl-CoA 3-O-methyltransferase; rxn205_r
EC numbers: 2.1.1.104 (caffeoyl-CoA O-methyltransferase)
Source identifiers: KEGG R01942, MetaCyc CAFFEOYL-COA-O-METHYLTRANSFERASE-RXN, Rhea 16925, ModelSEED rxn01426, ModelSEED rxn33688
MetaNetX MNXR107243
